Curated chemical-gene interactions, Comparative Toxicogenomics Database
Organism: organism not stated

The compound affects the localization of protein:
- NFKB1, RELA (PMID 20132803)

Interactions in context:
- the compound inhibits the reaction [AGT protein modified form results in increased activity of RELA protein] (PMID 18660453)
- the compound inhibits the reaction [EDN1 protein results in increased activity of RELA protein] (PMID 18660453)
- the compound affects the localization of [RELA protein binds to NFKB1 protein] (PMID 18280257)
- the compound inhibits the reaction [TNF protein results in increased activity of SOD2 protein] (PMID 12161520)
- the compound inhibits the reaction [TNF protein results in increased expression of SOD2 mRNA] (PMID 12161520)

Compound: SN50 peptide (MeSH C118258)
